The Endoplasmic Reticulum Membrane Protein Insertion Complex (EMC) Family (TC 3.A.27)

Transporter Classification Database family. Class 3: Primary Active Transporters; subclass 3.A: P-P-bond-hydrolysis-driven transporters. Superfamily: Guided Entry of Tail-anchored Protein (GET) Superfamily.

The Endoplasmic Reticulum Membrane Protein Insertion Complex (EMC) Family

Guna et al. 2018 found that known membrane insertion pathways fail to effectively engage tail-anchored membrane proteins with moderately hydrophobic C-terminal transmembrane domains. These proteins are instead shielded in the cytosol by calmodulin. Dynamic release from calmodulin allowed sampling of the endoplasmic reticulum (ER), where the conserved ER membrane protein complex (EMC) was shown to be essential for efficient insertion in vitro and in cells. Purified EMC in synthetic liposomes catalyzed the insertion of its substrates in a reconstituted system. Thus, EMC is a transmembrane domain insertase, a function that may explain its widely pleiotropic membrane-associated phenotypes across organisms (Guna et al. 2018). This family can be considered to be the second C-terminal Tail-Anchored Membrane Protein Biogenesis/Insertion Complex Family, the first having TC# 3.A.21. This system has been reviewed (Volkmar and Christianson 2020). Cell-free synthesis strategies to probe co-translational folding of proteins within lipid membranes has been reviewed (Harris et al. 2022). Several cryo-EM structures of the endoplasmic reticulum membrane complex are available (Bai and Li 2022). The mechanism(s) of TMD insertion by EMC are beginning to reveal the range of EMC's membrane protein substrates (Hegde 2022).

The ten known proteins of the EMC are EMC1 - EMC10. These proteins have sizes between 110 and 993 aas, seven of them having sizes between 180 and 300 aas in humans (see 3.A.27.1.1). These proteins have between ) and 3 TMSs each. None of them are clearly homologous to any of the proteins in TCDB based on sequence similarity. However, Guna et al. 2018 reported that EMC3 is distantly related to the yeast Get1 protein and the mammalian TRC40 protein, subunits of the insertase for the TRC pathway (Wang et al. 2014) (see TC#s 3.A.19 and 3.A.21). Get1 and EMC3 may have evolved from the ancestral prokaryotic insertase of the YidC family as claimed by Guna et al., 2018, The EMC has been genetically implicated in several membrane-associated processes such as quality control, trafficking, protein maturation, and lipid homeostasis (Jonikas et al. 2009; Christianson et al. 2011).

High-throughput genetic interaction analyses have revealed the EMC, and its disruption has since been found to affect wide-ranging processes, including protein trafficking, organelle communication, ER stress, viral maturation, lipid homeostasis, integral membrane insertion and folding, and others (Chitwood and Hegde 2019). Biochemical reconstitution experiments showed that EMC can directly mediate the insertion of TMSs into the lipid bilayer. A central role for EMC as a TMD insertion factor explains its high abundance, wide conservation, and pleiotropic phenotypes. Tian et al. 2019 identified 36 EMC-dependent membrane proteins and 171 EMC- independent membrane proteins, and found that a common feature among EMC-dependent proteins is the occurance of TMSs with polar and/or charged residues; the EMC may be involved in handling TMDs with residues challenging for membrane integration.

Hiramatsu et al. 2019 investigated the EMC function using the Drosophila photoreceptor as a model system. EMC was necessary only for the biogenesis of a subset of multi-pass membrane proteins such as rhodopsin (Rh1), TRP, TRPL, Csat, Cni, SERCA, and Na+K+ATPase alpha, but not for that of secretory or single-pass membrane proteins. In EMC-deficient cells, Rh1 was translated to its C-terminus but degraded independently from ER-associated degradation. Thus, EMC exerts its effect after translation but during the membrane integration of TMDs. EMC is not required for the stable expression of the first three TMSs of Rh1 but is required for that of the fourth and fifth TMSs. EMC is required for the ER membrane insertion of succeeding TMDs of multi-pass membrane proteins (Hiramatsu et al. 2019).

O'Donnell et al. 2020 defined the composition and architecture of human EMC. EMC's cytosolic domain contains a large, moderately hydrophobic vestibule that can bind a substrate's TMS. The cytosolic vestibule leads into a lumenally-sealed, lipid-exposed, intramembrane groove large enough to accommodate a single substrate TMS. A gap between the cytosolic vestibule and the intramembrane groove provides a potential path for substrate egress from EMC. Thus, EMC facilitates energy-independent membrane insertion of TMSs, explain why only short lumenal domains are translocated by EMC, and constrains models of EMC's proposed chaperone function (O'Donnell et al. 2020).

The nine- or ten-subunit endoplasmic reticulum (ER) membrane protein complex (EMC) is a conserved co- and posttranslational insertase at the ER. Pleiner et al. 2020 determined the structure of the human EMC in a lipid nanodisc to an overall resolution of 3.4 Å by cryo-EM, permitting building of a nearly complete atomic model. They used structure-guided mutagenesis to demonstrate that substrate insertion requires a methionine-rich cytosolic loop and occurs via an enclosed hydrophilic vestibule within the membrane formed by the subunits EMC3 and EMC6. The EMC may use local membrane thinning and a positively charged patch to decrease the energetic barrier for insertion into the bilayer (Pleiner et al. 2020).

The heterotrimeric Sec61 complex is a major site for the biogenesis of transmembrane proteins (TMPs), accepting nascent TMP precursors that are targeted to the endoplasmic reticulum (ER) by the signal recognition particle (SRP). Unlike most single-spanning membrane proteins, the integration of type III TMPs is completely resistant to small molecule inhibitors of the Sec61 translocon. Using siRNA-mediated depletion of specific ER components, in combination with the potent Sec61 inhibitor ipomoeassin F (Ipom-F), O'Keefe et al. 2021 showed that type III TMPs utilise a distinct pathway for membrane integration at the ER. Hence, following SRP-mediated delivery to the ER, type III TMPs can access the membrane insertase activity of the EMC via a mechanism that is facilitated by the Sec61 translocon. This alternative EMC-mediated insertion pathway allows type III TMPs to bypass the Ipom-F-mediated blockade of membrane integration that is seen with obligate Sec61 clients (O'Keefe et al. 2021).

Membrane proteins destined for lipid droplets (LDs), a major intracellular storage site for neutral lipids, are inserted into the endoplasmic reticulum (ER) and then trafficked to LDs where they reside in a hairpin loop conformation. Leznicki et al. 2022 discovered an unexpected complexity to LD membrane protein biogenesis, identifying a role for the EMC during co-translational insertion into the ER. TA proteins contain a single C-terminal transmembrane domain that must be post-translationally recognized, guided to, and ultimately inserted into the correct cellular compartment. The majority of TA proteins begin their biogenesis in the ER and utilize two parallel strategies for targeting and insertion: the guided-entry of tail-anchored proteins (GET) and ER-membrane protein complex (EMC) pathways. Guna et al. 2022 described how these two sets of machinery target, transfer, and insert TAs into the lipid bilayer in close collaboration with quality control machinery. They highlighted the unifying features of the insertion process as revealed by structures of the GET and EMC membrane protein complexes. The core of the GET insertase is conserved within structures of the ER membrane proteincomplex (EMC), which acts in parallel to insert a different subset of TA proteins. Structures of the dislo-cases, Spf1 and Msp1, show how they remove mislocalised TA proteins from the ER and outer mitochondrial membranes, respectively (Sinning and McDowell 2022).

The mechanism of signal-anchor triage during early steps of membrane protein insertion has been examined (Wu and Hegde 2023). Most membrane proteins use their first TMS, known as a signal anchor (SA), for co-translational targeting to the endoplasmic reticulum (ER) via the signal recognition particle (SRP). The SA then inserts into the membrane using either the Sec61 translocation channel or the ER membrane protein complex (EMC) insertase. How EMC and Sec61 collaborate to ensure SA insertion in the correct topology has been poorly understood. Using site-specific crosslinking, Wu and Hegde 2023 detected a pre-insertion SA intermediate adjacent to EMC. This intermediate forms after SA release from SRP but before ribosome transfer to Sec61. The polypeptide's N-terminal tail samples a cytosolic vestibule bordered by EMC3, from where it can translocate across the membrane concomitant with SA insertion. The ribosome then docks on Sec61, which has an opportunity to insert those SAs skipped by EMC. Thus, EMC acts between SRP and Sec61 to triage SAs for insertion during membrane protein biogenesis.

Most eukaryotic multipass membrane proteins are inserted into the membrane of the endoplasmic reticulum. Their transmembrane domains (TMDs) are thought to be inserted co-translationally as they emerge from a membrane-bound ribosome. However, Wu et al. 2023 found that TMDs near the carboxyl terminus of a mammalian multipass proteins are inserted post-translationally by the EMC. Site-specific crosslinking showed that the EMC's cytosol-facing hydrophilic vestibule is adjacent to a pre-translocated C-terminal tail. EMC-mediated insertion is mostly agnostic to TMD hydrophobicity, favored for short uncharged C-tails and stimulated by a preceding unassembled TMD bundle. Thus, multipass membrane proteins can be released by the ribosome-translocon complex in an incompletely inserted state, requiring a separate EMC-mediated post-translational insertion step to rectify their topology, complete biogenesis and evade quality control. This sequential co-translational and post-translational mechanism may apply to ~250 diverse multipass proteins, including subunits of pentameric ion channels that are crucial for neurotransmission (Wu et al. 2023).

The reaction belived to be catalyzed by the EMC complex is:

C-terminal tail anchored protein with a moderately hydrophobic TMS (associated with calmodulin in the cytoplasm) or type III TMP → C-terminal tail anchored protein with a moderately hydrophobic TMS (anchored to the ER membrane) or type III TMP.